tryptophan degradation III (eukaryotic)

Organism: Mus musculus
Source: MouseCyc (gene list; steps from MetaCyc)

Identifier: TRYPTOPHAN-DEGRADATION-1
Synonyms: the kynurenine pathway
Pathway class: L-tryptophan Degradation
Sub-pathways: NAD biosynthesis from 2-amino-3-carboxymuconate semialdehyde; L-tryptophan degradation to 2-amino-3-carboxymuconate semialdehyde
Expected taxonomic range: Fungi; Metazoa
References: PMID 8706755, 9237672, 12007609, 8666386, 7728653, 9539135, 5145249, 12402501

Summary (from the reference record of this pathway):
Aerobic L-tryptophan degradation, also known as the L-kynurenine pathway, is the major route of L-tryptophan degradation in mammals. This complex network of biochemical transformations generates a number of neurologically active compounds, including quinolinate and kynurenate, some of which associated with neurological disorders (or a recent review see [PMID 12402501]). The enzymology of the kynurenine pathway in humans and in yeast has been largely elucidated over the last 20 years, and the genes for most of the enzymes have been identified [PMID 8706755, 9237672, 12007609, 8666386, 9539135, 7728653, 5145249].

This pathway spans the cytoplasmic and mitochondrial compartments. The first 8 reactions occur in the cytoplasm, but 2-oxoadipate is transported into the mitochondrial matrix where the rest of the reactions occur.

Reactions in order:
[L-tryptophan degradation to 2-amino-3-carboxymuconate semialdehyde]
1. L-tryptophan + dioxygen => N-Formyl-L-kynurenine (EC 1.13.11.11, 1.13.11.52; RXN-8665)
2. N-Formyl-L-kynurenine + H2O => L-kynurenine + formate + H+ (EC 3.5.1.9; ARYLFORMAMIDASE-RXN)
3. L-kynurenine + dioxygen + NADPH + H+ => 3-hydroxy-L-kynurenine + H2O + NADP+ (EC 1.14.13.9; KYNURENINE-3-MONOOXYGENASE-RXN)
4. 3-hydroxy-L-kynurenine + H2O => H+ + 3-hydroxyanthranilate + L-alanine (EC 3.7.1.3; 3-HYDROXY-KYNURENINASE-RXN)
5. 3-hydroxyanthranilate + dioxygen => H+ + 2-amino-3-carboxymuconate-6-semialdehyde (EC 1.13.11.6; 1.13.11.6-RXN)
[NAD biosynthesis from 2-amino-3-carboxymuconate semialdehyde]
6. 2-amino-3-carboxymuconate-6-semialdehyde => quinolinate + H2O (RXN-5721; spontaneous)
7. 5-phospho-α-D-ribose 1-diphosphate + quinolinate + 2 H+ => β-nicotinate D-ribonucleotide + diphosphate + CO2 (EC 2.4.2.19; QUINOPRIBOTRANS-RXN)
8. β-nicotinate D-ribonucleotide + ATP + H+ => nicotinate adenine dinucleotide + diphosphate (EC 2.7.7.18; NICONUCADENYLYLTRAN-RXN)
9. ATP + nicotinate adenine dinucleotide + L-glutamine + H2O => H+ + L-glutamate + AMP + diphosphate + NAD+ (EC 6.3.5.1; NAD-SYNTH-GLN-RXN)

Genes (18): Ogdh, Acmsd, Haao, Kynu, Kmo, For5, For1, For3, For4, Afmid, Ido1, Tdo2, Acat2, Acat1, Hadh, Ehhadh, Hadha, Echs1
